Data on one enzyme class from the literature (BRENDA)

Forchhammer, K.; Böck, A. Selenocysteine synthase from Escherichia coli. Analysis of the reaction sequence (1991), J. Biol. Chem., 266, 6324-6328.
Organisms: Escherichia coli
Reaction and mechanism: L-seryl-tRNASec + selenophosphate = L-selenocysteinyl-tRNASec + phosphate (the formyl group of pyridoxal phosphate forms a Schiff base with the alpha-amino group of L-Ser with the subsequent 2,3-elimination of a water molecule and the generation of an aminoacrylyl-tRNASecUCA intermediate)
Natural substrates and products: L-Seryl-tRNASec + selenophosphate -> ? (the enzyme is involved in the biosynthesis of selenocysteine)
Substrates and products: L-Seryl-tRNASec + selenophosphate -> L-Selenocysteinyl-tRNASec + H2O + phosphate
Cofactors: pyridoxal 5'-phosphate (enzyme contains pyridoxal-phosphate)

Forchhammer, K.; Leinfelder, W.; Boesmiller, K.; Veprek, B.; Böck, A. Selenocysteine synthase from Escherichia coli. Nucleotide sequence of the gene (selA) and purification of the protein (1991), J. Biol. Chem., 266, 6318-6323.
Organisms: Escherichia coli
Substrates and products: L-Seryl-tRNASec + selenophosphate -> L-Selenocysteinyl-tRNASec + H2O + phosphate
Cofactors: pyridoxal 5'-phosphate (contains 1 mol of bound pyridoxal 5-phosphate per mol of 50000 MW subunit)
Subunits: x * 50667, calculation from nucleotide sequence
Molecular weight: 50667 Da (x * 50667, calculation from nucleotide sequence); 600000 Da (gel filtration)

Forchhammer, K.; Boesmiller, K.; Böck, A. The function of selenocysteine synthase and SELB in the synthesis and incorporation of selenocysteine (1991), Biochimie, 73, 1481-1486.
Organisms: Escherichia coli
Substrates and products: L-Seryl-tRNASec + selenophosphate -> L-Selenocysteinyl-tRNASec + H2O + phosphate
Cofactors: pyridoxal 5'-phosphate (enzyme contains pyridoxal-phosphate); pyridoxal 5'-phosphate (contains 1 mol of bound pyridoxal 5-phosphate per mol of 50000 MW subunit)
Inhibitors (-): potassium borohydride
Molecular weight: 600000 Da (gel filtration)

Engelhardt, H.; Forchhammer, K.; Muller, S.; Goldie, K.N.; Böck, A.; Mol. Microbiol. 6, 3461-3467 (1992) Structure of selenocysteine synthase from Escherichia coli and location of tRNA in the seryl-tRNASec-enzyme complex
Organisms: Escherichia coli
Reaction and mechanism: L-seryl-tRNASec + selenophosphate = L-selenocysteinyl-tRNASec + phosphate (tRNA is bound near the margin of the dimeric subunits, appears to bind only one seryl-tRNA Sec per dimer)
Substrates and products: L-Seryl-tRNASec + selenophosphate -> L-Selenocysteinyl-tRNASec + H2O + phosphate

Tanabe, K.; Kanaya, K.; Mizutani, T. Selenophosphate as a substrate for bovine selenocysteyl-tRNA synthase (1996), Nucleic acids Symp. Ser., 35, 287-288.
Organisms: Bos taurus
Substrates and products: L-Seryl-tRNASec + selenophosphate -> L-Selenocysteinyl-tRNASec + H2O + phosphate
Source tissue: liver

Tormay, P.; Wilting, R.; Lottspeich, F.; Mehta, P.K.; Christen, P.; Böck, A. Bacterial selenocysteine synthase (1998), Eur. J. Biochem., 254, 655-661.
Organisms: Desulfomicrobium baculatum, Escherichia coli, Haemophilus influenzae, Moorella thermoacetica
Substrates and products: L-Seryl-tRNASec + selenide -> ? (active only at much higher concentrations than those of the selenophosphate) [Escherichia coli]; L-Seryl-tRNASec + selenophosphate -> L-Selenocysteinyl-tRNASec + H2O + phosphate [Haemophilus influenzae, Escherichia coli, Moorella thermoacetica, Desulfomicrobium baculatum]; L-Seryl-tRNASec + sulfide -> ? (active only at much higher concentrations than those of the thiophosphate) [Escherichia coli]; L-Seryl-tRNASec + thiophosphate -> Cysteyl-tRNASec + H2O + phosphate [Escherichia coli]
Cofactors: pyridoxal 5'-phosphate (enzyme contains pyridoxal-phosphate) [Escherichia coli]
KM: 0.0003 mM for Selenophosphate [Escherichia coli]; 0.004 mM for thiophosphate [Escherichia coli]
kcat: 0.000867 s-1 for thiophosphate [Escherichia coli]; 0.0217 s-1 for Selenophosphate [Escherichia coli]

Gursinsky, T.; Jager, J.; Andreesen, J.R.; Sohling, B. A selDABC cluster for selenocysteine incorporation in Eubacterium acidaminophilum (2000), Arch. Microbiol., 174, 200-212.
Organisms: Peptoclostridium acidaminophilum
Natural substrates and products: seryl-tRNASec + monoselenophosphate -> selenocysteinyl-tRNASec + H2O + phosphate (selenoamino acid metabolism)
Molecular weight: 52500 Da (calculated from amino acid sequence)

Mizutani, T.; Kanaya, K.; Tanabe, K. Selenophosphate as a substrate for mammalian selenocysteine synthase, its stability and toxicity (1999), Biofactors, 9, 27-36.
Organisms: Bos taurus
Natural substrates and products: seryl-tRNASec + selenophosphate -> selenocysteinyl-tRNASec + H2O + phosphate (selenoamino acid metabolism)
Substrates and products: seryl-tRNASec + selenophosphate -> selenocysteinyl-tRNASec + H2O + phosphate
Source tissue: liver
Purification: centrifugation at 150000 xg, followed by succesive chromatography of the supernatant on DEAE-cellulose, Sephacryl S-300 and Heparin-Toyopearl

Fischer, N.; Paleskava, A.; Gromadski, K.B.; Konevega, A.L.; Wahl, M.C.; Stark, H.; Rodnina, M.V. Towards understanding selenocysteine incorporation into bacterial proteins (2007), Biol. Chem., 388, 1061-1067.
Organisms: Moorella thermoacetica
Natural substrates and products: L-seryl-tRNASec + selenophosphate -> L-selenocysteinyl-tRNASec + phosphate (the enzyme is involved in selenocysteine incorporation into proteins in bacteria, pathway overview); SelA interacts with the transcription factor SelB, mutational interaction study, overview
Substrates and products: L-seryl-tRNASec + selenophosphate -> L-selenocysteinyl-tRNASec + phosphate
KM: kinetics study of selenocysteine incorporation
Subunits: decamer (the homodecamer has a ring-like structure with five bilobed wings, similar to the structure of the Escherichia coli complex); formation of the ternary enzyme complex and binding to the ribosome, structure analysis by electron microscopy, 5fold rotational symmetry, overview
Cloning: selA, expression in Escherichia coli strain DH5alpha
Purification: recombinant SelA from Escherichia coli strain DH5alpha by anion exchange chromatography, ammonium sulfate fractionation, and gel filtration

Xu, X.M.; Carlson, B.A.; Zhang, Y.; Mix, H.; Kryukov, G.V.; Glass, R.S.; Berry, M.J.; Gladyshev, V.N.; Hatfield, D.L. New developments in selenium biochemistry: selenocysteine biosynthesis in eukaryotes and archaea (2007), Biol. Trace Elem. Res., 119, 234-241.
Organisms: Homo sapiens, Mus musculus
Natural substrates and products: L-seryl-tRNASec + selenophosphate -> L-selenocysteinyl-tRNASec + phosphate (sps2 encodes a selenoprotein, SPS2, which can serve as selenium donor for the biosynthesis of Sec, as an autoregulator of selenoprotein synthesis, Sec biosynthetic pathway in eukaryotes, overview) [Mus musculus, Homo sapiens]; SecS occurs in patients with autoimmune chronic hepatitis as an autoimmune factor that co-precipitated tRNA[Ser]Sec in cell extracts of these individuals andis known as the SLA, soluble liver antigen [Homo sapiens]
Substrates and products: L-seryl-tRNASec + selenophosphate -> L-selenocysteinyl-tRNASec + phosphate [Homo sapiens]; L-seryl-tRNASec + selenophosphate -> L-selenocysteinyl-tRNASec + phosphate (the efficiency of tRNA binding in descending order is O-phosphoseryl-tRNA[Ser]Sec, tRNA[Ser]Sec, and seryl-tRNA[Ser]Sec, whereas seryl-tRNASer and tRNASer do not bind at all) [Mus musculus]
Cofactors: pyridoxal 5'-phosphate (SecS is a a PLP-dependent transferase) [Mus musculus, Homo sapiens]
Localisation: soluble [Mus musculus, Homo sapiens]
Source tissue: liver [Mus musculus, Homo sapiens]
Subunits: x * 48000, SDS-PAGE [Mus musculus, Homo sapiens]
Molecular weight: 48000 Da (x * 48000, SDS-PAGE) [Mus musculus, Homo sapiens]
Cloning: gene secS, DNA and amino acid sequence determination and analysis [Mus musculus]

Ganichkin, O.M.; Xu, X.M.; Carlson, B.A.; Mix, H.; Hatfield, D.L.; Gladyshev, V.N.; Wahl, M.C. Structure and catalytic mechanism of eukaryotic selenocysteine synthase (2008), J. Biol. Chem., 283, 5849-5865.
Organisms: Mus musculus
Reaction and mechanism: L-seryl-tRNASec + selenophosphate = L-selenocysteinyl-tRNASec + phosphate (substrate binding and reaction mechanism)
Natural substrates and products: L-seryl-tRNASec + selenophosphate -> L-selenocysteinyl-tRNASec + phosphate
Substrates and products: L-seryl-tRNASec + selenophosphate -> L-selenocysteinyl-tRNASec + phosphate (the phosphate loop accommodates the gamma-phosphate moiety of O-phospho-L-seryltRNA [Ser]Sec and, after phosphate elimination, binds selenophosphate to initiate attack on the proposed aminoacrylyltRNA [Ser]Sec intermediate. Binding of phosphate triggers disorder-order transition in an active site loop); SecS does not act on free O-phospho-L-serine
Cofactors: pyridoxal 5'-phosphate (SecS is a a PLP-dependent transferase. The PLP cofactor iIs tightly anchored by non-canonical contacts to both protomers of a close dimer)
Subunits: two SecS monomers interact intimately and together build up two identical active sites around PLP in a Schiff-base linkage with Lys284. Two SecS dimers further associate to form a homotetramer. The N-terminus, which mediates tetramer formation, and a large insertion that remodels the active site set SecS aside from other members of the family; tetramer (4 * 49000, SDS-PAGE)
Molecular weight: 20000 Da (about, gel filtration); 49000 Da (4 * 49000, SDS-PAGE)
Crystal structure: purified recombinant C-terminally His6-tagged SecS, apoenzyme or in complex with phosphate or iodide, sitting-drop vapor diffusion at 20°C, 14 mg/ml protein in 10 mM HEPES-NaOH, pH 7.5, 500 mM NaCl, 2 mM DTT, is mixed with an equal volume of reservoir solution containing 11% v/v ethylene glycol without other buffer components, 2 days, cryoprotection by crystal soaking in 100 mM HEPES-NaOH, pH 7.5, 250 mM NaCl, 1 mM dithiothreitol, and 35% v/v ethylene glycol, X-ray diffraction structure determination and analysis at 1.65-2.38 A resolution
Cloning: expression of SecS as C-terminally His6-tagged enzyme in Escherichia coli strain Rosetta2(DE3)
Purification: recombinant C-terminally His6-tagged SecS from Escherichia coli strain Rosetta2(DE3) by nickel affinity chromatography and gel filtration to over 95% purity

Manzine, L.R.; Serrao, V.H.; da Rocha e Lima, L.M.; de Souza, M.M.; Bettini, J.; Portugal, R.V.; van Heel, M.; Thiemann, O.H. Assembly stoichiometry of bacterial selenocysteine synthase and SelC (tRNAsec) (2013), FEBS Lett., 587, 906-911.
Organisms: Escherichia coli
Natural substrates and products: L-seryl-tRNASec + selenophosphate -> L-selenocysteinyl-tRNASec + phosphate
Cofactors: pyridoxal 5'-phosphate (dependent on)
Subunits: homodecamer
Cloning: expressed in Escherichia coli WL81460 (lambdaDE3) cells

Manhas, R.; Gowri, V.S.; Madhubala, R. Leishmania donovani encodes a functional selenocysteinyl-tRNA synthase (2016), J. Biol. Chem., 291, 1203-1220.
Organisms: Leishmania donovani, Leishmania donovani Bob
Natural substrates and products: L-seryl-tRNASec + selenophosphate -> L-selenocysteinyl-tRNASec + phosphate [Leishmania donovani, Leishmania donovani Bob]
Function: physiological function (the enzyme is dispensable for the parasite survival) [Leishmania donovani]
Localisation: cytoplasm [Leishmania donovani]
Source tissue: promastigote [Leishmania donovani]

Manzine, L.; Cassago, A.; Da Silva, M.; Thiemann, O. An efficient protocol for the production of tRNA-free recombinant selenocysteine synthase (SELA) from Escherichia coli and its biophysical characterization (2013), Protein Expr. Purif., 88, 80-84.
Organisms: Escherichia coli
Natural substrates and products: L-seryl-tRNASec + selenophosphate -> L-selenocysteinyl-tRNASec + phosphate
Cofactors: pyridoxal 5'-phosphate
Subunits: homodecamer (10 * 50000, SDS-PAGE)
Molecular weight: 50000 Da; 600000 Da (gel filtration)
pI: 6 (isoelectric focusing)
Thermal stability: 45 °C (the protein stability is maintained up to 45°C. The enzyme has a thermal transition from 60 to 70°C with a melting temperature of 66°C and an evident plateau above 70°C, in which all secondary structures are lost and the protein is completely denatured)
Cloning: expressed in Escherichia coli strain WL81460
Purification: ammonium sulfate precipitation, hydroxyapatite column chromatography, Hi Trap Q column chromatography, and Superdex 200 gel filtration

Itoh, Y.; Broecker, M.J.; Sekine, S.; Hammond, G.; Suetsugu, S.; Soell, D.; Yokoyama, S. Decameric SelA-tRNA(Sec) ring structure reveals mechanism of bacterial selenocysteine formation (2013), Science, 340, 75-78.
Organisms: Aquifex aeolicus
Natural substrates and products: L-seryl-tRNASec + selenophosphate -> L-selenocysteinyl-tRNASec + phosphate
Cofactors: pyridoxal 5'-phosphate
Subunits: homodecamer (x-ray crystallography)
Crystal structure: apoenzyme and in complex with Thermoanaerobacter tengcongensis tRNASec, vapor diffusion method

Enzyme: EC 2.9.1.1: L-seryl-tRNASec selenium transferase.
BRENDA pathways: selenocysteine biosynthesis
KEGG pathways: Aminoacyl-tRNA biosynthesis; Selenocompound metabolism
MetaCyc pathways: L-selenocysteine biosynthesis I (bacteria)
Gursinsky 2000, Names used: selA gene product; Selenocysteine synthase
Mizutani 1999, Names used: Selenocysteine synthase
Fischer 2007, Protein: gene selA
Fischer 2007, Names used: SelA; Selenocysteine synthase
Xu 2007, Names used: Sec synthase [Mus musculus, Homo sapiens]; SecS [Mus musculus, Homo sapiens]; SLA [Mus musculus, Homo sapiens]; soluble liver antigen [Mus musculus, Homo sapiens]
Ganichkin 2008, Names used: SecS is a member of the fold type I family of PLP-dependent enzymes with distinct structural elements; SecS; Selenocysteine synthase
Manzine 2013a, Names used: SelA; Selenocysteine synthase
Manhas 2016, Names used: SelA [Leishmania donovani]; Selenocysteinyl-tRNA synthase [Leishmania donovani]
Manzine 2013b, Names used: SelA; Selenocysteine synthase
Itoh 2013, Protein: selA (O67140)
Itoh 2013, Names used: SelA